Pathway: glycerophospholipid metabolism
Organism: Bordetella avium (strain 197N)

Class: Membrane lipid metabolism

Member: Glycerol-3-phosphate dehydrogenase [NAD(P)+], gene gpsA (BAV0239), UniProt Q2L0B2, EC 1.1.1.94
  dihydroxyacetone phosphate + NADH + H(+) => sn-glycerol 3-phosphate + NAD(+) [RHEA:11092]
  dihydroxyacetone phosphate + NADPH + H(+) => sn-glycerol 3-phosphate + NADP(+) [RHEA:11096]
  Location: Cytoplasm
  Evidence for the pathway: by sequence model
